Pathway figure: TLR4 and chemokine receptor cross-talk
Paper: Pattern Recognition Receptor–Dependent Mechanisms of Acute Lung Injury. Meng Xiang, et al. Mol Med. 2010 Jan-Feb;16(1-2):69-82. PMC2785474, F4
Text mining of the figure suggests these Homo sapiens genes: CXCR2, TLR4, GRK2, GRK5

Caption: Model of TLR4 and chemokine receptor cross-talk. MIP-2 binding to CXCR2 induces PMN migration, as well as GRK2 and GRK5 expression, through PI3K-γ signaling. Increased GRK2 and GRK5 expression results in chemokine receptor internalization and desensitization, thereby negatively regulating PMN migration. Thus, PI3K-γ–activated signaling is postulated to be a feedback mechanism regulating PMN migration. Because persistent infection requires continued PMN infiltration, LPS acting through the TLR4 signaling pathway transcriptionally downregulates expression of GRK2 and GRK5 in response to MIP-2. This decreases chemokine receptor desensitization by preventing CXCR2 internalization and thus augments PMN migration. MEK kinase is involved in mediating the cross-talk between TLR4 and chemokine receptors. Dashed lines indicate inhibitory signals. (The figure is adapted from []; and for it, J Fan acknowledges first publication in Nature Medicine.)
